DUSP1: innate immunity interactions
Curated in InnateDB. Organism: Homo sapiens.

Complex of 3 interactors (physical association; DUSP1 dna). coimmunoprecipitation, epithelial cell of lung, lung adenocarcinoma cell line, PMID 21060794
DUSP1 interacts with CEBPB (physical association; DUSP1 dna). chromatin immunoprecipitation assay, epithelial cell of lung, lung adenocarcinoma cell line, PMID 18682532
DUSP1 interacts with CREBBP (physical association; DUSP1 dna). chromatin immunoprecipitation assay, epithelial cell of lung, lung adenocarcinoma cell line, PMID 21060794
DUSP1 interacts with EP300 (physical association; DUSP1 dna). chromatin immunoprecipitation assay, epithelial cell of lung, lung adenocarcinoma cell line, PMID 21060794
DUSP1 interacts with TIAL1 (physical association; DUSP1 rna). affinity chromatography technology, epithelial cell, cervical cancer cell line, PMID 18490444; coimmunoprecipitation, epithelial cell, cervical cancer cell line, PMID 18490444
DUSP1 physically interacts with MAPK14 (physical interaction). anti tag coimmunoprecipitation, fibroblast, embryonic fibroblast cell line, PMID 11359773; two hybrid, PMID 20936779; two hybrid, PMID 11278799
DUSP1 physically interacts with MAPK9 (physical interaction). anti tag coimmunoprecipitation, fibroblast, embryonic fibroblast cell line, PMID 11359773
ELAVL1 interacts with DUSP1 (physical association; DUSP1 rna). affinity chromatography technology, epithelial cell, cervical cancer cell line, PMID 18490444; coimmunoprecipitation, epithelial cell, cervical cancer cell line, PMID 18490444
ILF3 interacts with DUSP1 (physical association; DUSP1 rna). affinity chromatography technology, epithelial cell, cervical cancer cell line, PMID 18490444; coimmunoprecipitation, epithelial cell, cervical cancer cell line, PMID 18490444
MAPK1 interacts with DUSP1 (physical association). two hybrid, PMID 11278799; affinity chromatography technology, PMID 11278799; affinity chromatography technology, PMID 18519678
MAPK10 physically interacts with DUSP1 (physical interaction). anti tag coimmunoprecipitation, fibroblast, embryonic fibroblast cell line, PMID 11359773
MAPK11 physically interacts with DUSP1 (physical interaction). anti tag coimmunoprecipitation, fibroblast, embryonic fibroblast cell line, PMID 11359773
MAPK14 interacts with DUSP1 (physical association). two hybrid, PMID 11278799; affinity chromatography technology, PMID 11278799; affinity chromatography technology, PMID 11359773; proximity ligation assay, PMID 25241761
MAPK3 interacts with DUSP1 (physical association). two hybrid, PMID 11278799; proximity ligation assay, PMID 25241761
MAPK8 interacts with DUSP1 (physical association). two hybrid, PMID 11278799; affinity chromatography technology, PMID 11278799
NR3C1 interacts with DUSP1 (physical association; DUSP1 dna). chromatin immunoprecipitation assay, epithelial cell of lung, lung adenocarcinoma cell line, PMID 18682532; chromatin immunoprecipitation assay, epithelial cell of lung, lung adenocarcinoma cell line, PMID 21060794; chromatin immunoprecipitation assay, monocyte, peripheral blood mononuclear cell, PMID 24418482
PAF1 interacts with DUSP1 (physical association; DUSP1 dna). chromatin immunoprecipitation assay, epithelial cell, cervical cancer cell line, PMID 26217014
Phosphorylation of Mapk1 by DUSP1 (dephosphorylation reaction; DUSP1 as enzyme, Mapk1 as enzyme target). phosphatase assay, PMID 8670865
RTF1 interacts with DUSP1 (physical association; DUSP1 dna). chromatin immunoprecipitation assay, epithelial cell, cervical cancer cell line, PMID 26217014
TIA1 interacts with DUSP1 (physical association; DUSP1 rna). coimmunoprecipitation, epithelial cell, cervical cancer cell line, PMID 18490444